Regulator: FRK
Type: protein
Organism: Homo sapiens
Identifier: P42685
Protein name: Tyrosine-protein kinase FRK

Targets:
FRK stabilizes BRCA1 by phosphorylation at Tyr1552. PMID 29156836
FRK up-regulates the activity of PTEN by phosphorylation at Tyr336. PMID 19345329
FRK stabilizes PTEN by phosphorylation at Tyr336. PMID 19345329
FRK down-regulates the activity of EGFR by phosphorylation. PMID 23318459
FRK destabilizes YAP1 by phosphorylation at Tyr391, Tyr407, Tyr444. PMID 35723276